Current Opportunities for Targeting Dysregulated Neurodevelopmental Signaling Pathways in Glioblastoma
Current Opportunities for Targeting Dysregulated Neurodevelopmental Signaling Pathways in Glioblastoma. Danijela Drakulic, et al. Cells. 2022 Aug;11(16):2530. PMC9406959, F8

Overview of RA signaling pathway and RAR/RXR agonists and RAMBAs. In the bloodstream, retinol forms complex with RBP4 and enters the cells via STRA6 or by membrane diffusion. Within cells, retinol is converted to retinaldehyde by ADHs and RDHs and subsequently oxidized to RA by ALDH1A1-3. Three naturally occurring RA stereoisomers are ATRA, 13-cis RA and 9-cis RA. RA enters the nucleus via CRABP2, where it interacts with RAR/RXR heterodimer forming a complex that binds to RARE in the promoter regions of RA target genes. RA is inactivated by CYP26 oxidase (modified based on []). Summary of inhibitors of the CYP26A1 enzyme (RAMBAs) and RARs/RXRs agonists is made based on [] and https://resources.tocris.com/pdfs/literature/reviews/retinoid-receptors-review-2019-web.pdf (accessed on 23 May 2022), respectively. RAR and RXR agonists and RAMBAs used for treatment of GBM cells in vitro or in vivo are presented in green letters, and RAR and RXR agonists and RAMBAs used in clinical trials for GBMs are presented in blue letters, while RAR and RXR agonists and RAMBAs not yet used in treatment of GBM are presented in black letters (based on results of previously reported publications included in the main text and results obtained by [,,,,,]).

Candidate Homo sapiens genes, from OCR of the figure and alias matching: RBP4, STRA6, ALDH1A2, ALDH1A1, ALDH1A3, CRABP2
Candidate Mus musculus genes, from OCR of the figure and alias matching: Rbp4, Stra6, Aldh1a2, Aldh1a3, Crabp2, Rarb
